L-asparagine(out) + Na(+)(out) + H(+)(in) = L-asparagine(in) + Na(+)(in) + H(+)(out)
Rhea reaction RHEA:71131

Left side:
- L-asparagine [L-asparagine zwitterion] (outside): CHEBI:58048; formula C4H8N2O3, charge 0; SMILES NC(=O)C[C@H]([NH3+])C(=O)[O-]
- Na(+) [sodium(1+)] (outside): CHEBI:29101; formula Na, charge 1; SMILES [Na+]
- H(+) [hydron] (inside): CHEBI:15378; formula H, charge 1; SMILES [H+]
Right side:
- L-asparagine [L-asparagine zwitterion] (inside): CHEBI:58048; formula C4H8N2O3, charge 0; SMILES NC(=O)C[C@H]([NH3+])C(=O)[O-]
- Na(+) [sodium(1+)] (inside): CHEBI:29101; formula Na, charge 1; SMILES [Na+]
- H(+) [hydron] (outside): CHEBI:15378; formula H, charge 1; SMILES [H+]
Reaction SMILES (left to right): NC(=O)C[C@H]([NH3+])C(=O)[O-].[Na+].[H+]>>NC(=O)C[C@H]([NH3+])C(=O)[O-].[Na+].[H+]
Status: approved, transport across a membrane, chemically balanced.
Gene Ontology function: GO:0140831 L-asparagine, sodium:proton antiporter activity
Cross-references: Reactome R-HSA-352174.3; Reactome R-HSA-352182.4

Enzymes curated in Swiss-Prot (7 proteins, 4 organisms):
- Homo sapiens (Human): SLC38A5, Sodium-coupled neutral amino acid transporter 5 (Q8WUX1; physiological direction left-to-right and right-to-left; curator inference; PMID:11243884); SLC38A3, Sodium-coupled neutral amino acid transporter 3 (Q99624; physiological direction left-to-right and right-to-left; experimental; PMID:10823827)
- Mus musculus (Mouse): Slc38a5, Sodium-coupled neutral amino acid transporter 5 (Q3U1J0; physiological direction left-to-right and right-to-left; by similarity); Slc38a3, Sodium-coupled neutral amino acid transporter 3 (Q9DCP2; physiological direction left-to-right and right-to-left; experimental; PMID:16249471)
- Rattus norvegicus (Rat): Slc38a5, Sodium-coupled neutral amino acid transporter 5 (A2VCW5; physiological direction left-to-right and right-to-left; experimental; PMID:11698233, PMID:22821889, PMID:15218073); Slc38a3, Sodium-coupled neutral amino acid transporter 3 (Q9JHZ9; physiological direction left-to-right and right-to-left; experimental; PMID:10619430, PMID:10823827, PMID:11742981, PMID:19596860, PMID:21525297, PMID:28272791)
- Bos taurus (Bovine): SLC38A5, Sodium-coupled neutral amino acid transporter 5 (Q5E9S9; physiological direction left-to-right and right-to-left; by similarity)

Literature: PMID:11243884, PMID:11742981, PMID:10619430, PMID:22821889
